Candidate Homo sapiens genes, from OCR of the figure and alias matching: PTEN, MYC, BAX, ATM

Caption: Potential molecular events associated with tumor suppressor gene product-induced senescence or apoptotic cell death of tissue-resident stem/progenitor cells during chronological aging. The up-regulated expression of p16INK4A tumor suppressor protein may lead to an inhibition of the activities of cyclin-dependent kinase CDK4/6-cyclin D complex, whose event in turn may impair the phosphorylation of pRb. The maintainance of the pRb tumor suppressor protein under its hypophosphorylated state and its interaction with the E2F transcription factor may prevent the release of E2F and repress the free E2F-induced gene products resulting in blocking G1/S cell cycle progression, a growth arrest and senescence of aged adult stem/progenitor cells. Additionally, the activation of p53 tumor suppressor protein-dependent pathways induced in response to genotoxic stress and DNA damages, which may be mediated via the stimulation of the p19ARF protein or ATM serine/threonine kinase, may also promote a cell cycle arrest, growth inhibition and acquisition of a senescent state by up-regulating CDK inhibitor, p21CIP1/WAP1 and down-regulating pRb/E2F axis. Particularly, an enhanced expression of the p19ARF protein may inhibit an ubiquitin ligase (E3), human double minute 2 (HDM2), and thereby prevent the formation of HDM2-p53 complex, p53 ubiquitination, nucleo-cytoplasmic shuttling of HDM2-p53 complex and proteasome-induced p53 degradation. Moreover, an inhibition of the growth factor-induced PI3K/Akt or PKB signaling pathway by PTEN may also lead to an inhibition of the nuclear export of FOXO transcription factors. Hence, nuclear FOXOs may induce an enhanced expression of p19ARF and cycle cycle inhibitors such as p27KIP1 and p57KIP2 and growth inhibition. Alternatively, p53 transcription factor may also stimulate the expression of pro-apoptotic factors such as mitochondrial Bax protein, whose molecular event in turn may result in the caspase activation and apoptotic death of aged stem/progenitor cells.
Paper: Recent insights into the molecular mechanisms involved in aging and the malignant transformation of adult stem/progenitor cells and their therapeutic implications. Murielle Mimeault, et al. Ageing Res Rev. ;8(2):10.1016/j.arr.2008.12.001. PMC3828651, Fig. 2
Pathway figure: Molecular events associated with tumor suppressor gene product-induced senescence or apoptotic cell death of tissue-resident stem/progenitor cells during chronological aging
